GRIA3: pathway-derived functional interactions
Reactome functional interaction network. Organism: Homo sapiens.

GRIA3 acts on [activation] GRIN2A.
GRIA3 acts on and is acted on by [activation, catalysis] CAMK2A, CAMK2B.
GRIA3 acts on and is acted on by [activation, shared input] DLG1, DLG4.
GRIA3 acts on and is acted on by [activation] ACTN2, DLG2, DLG3, GRIN1, GRIN2B, LRRC7, NEFL.
GRIA3 is acted on by [activation, catalysis] CAMK2D, CAMK2G.
GRIA3 is acted on by [catalysis] NSF, PRKCA, PRKCB, PRKCG.
GRIA3 is functionally linked, without direction, to [same complex, shared input] LRFN1.
GRIA3 is functionally linked, without direction, to [same complex] GRIA1, GRIA2.
GRIA3 is functionally linked, without direction, to [same reaction] CALM3.
GRIA3 is functionally linked, without direction, to [shared input] AKAP5, AP2A1, AP2A2, AP2B1, AP2M1, AP2S1, CACNG2, CACNG3, CACNG4, CACNG8, EPB41L1, GRIP1, GRIP2, MDM2, MYO6.
GRIA3 is inhibited by (-) [inhibition, shared input] PICK1.
GRIA3 is inhibited by (-) [inhibition] TSPAN7.